Pathway figure: Inhibition of 15-PGDH prevents ischemic renal injury by the PGE2/EP4 signaling pathway mediating vasodilation, increased renal blood flow, and increased adenosine/A2A receptors
Paper: Inhibition of 15-PGDH prevents ischemic renal injury by the PGE2/EP4 signaling pathway mediating vasodilation, increased renal blood flow, and increased adenosine/A2A receptors. Hye Jung Kim, et al. Am J Physiol Renal Physiol. 2020 Dec 1;319(6):F1054-F1066. PMC7792690, F9

Caption: Shematic mechanism of intrarenal vasodilation by the 15-hydoxyprostaglandin dehydrogenase (15-PGDH) inhibitor (PGDH-i) in ischemic acute kidney injury. 15-PGDH inhibitor pretreatment increases endogenous PGE2 by inhibiting degradation of PGE2 prior to an ischemic event in the kidney. Endogenous PGE2 induces vasodilation through the activated EP4 receptor. Activation of EP4 receptors increases the intracellular cAMP level in vascular smooth muscle cells and the effect on vasodilation. Increased cAMP is converted to the adenosine (ADO) substrate AMP, which, in turn, increases the endovascular adenosine level. ADO activates A2A receptors to induce vasodilation. On the other hand, nonsteroidal anti-inflammatory drugs (NSAIDs),cyclooxygenase (cox) inhibitors, lead to vasoconstriction, in contrast to the hemodynamic effects of 15-PGDH inhibitors. AA, arachidonic acid; ePDE, extracellular phosphodiesterase; RBC, red blood cell.
